p-chloro-o-toluidine hydrochloride
Rattus norvegicus, Comparative Toxicogenomics Database, MeSH C556393

Effects on cell and tissue processes:
- p-chloro-o-toluidine hydrochloride results in increased cellular response to DNA damage stimulus, in Liver (PMID 29579244)
- p-chloro-o-toluidine hydrochloride results in increased cellular response to DNA damage stimulus, in Urinary Bladder (PMID 29579244)
